A drug

## Properties
* Component: Pinellia tuber, Ephedra herb, Cinnamon bark, Schisandra fruit, Peony root, Asiasarum root, Glycyrrhiza, (Processed ginger | Ginger)

## Efficacy
* Antiallergic, Antiasthmatic, Anti-inflammatory

This drug is Shoseiryuto extract (JP18).
KEGG drug D06987
Also called: Shoseiryuto

## Classification
* Therapeutic category of drugs in Japan > 5  Crude drugs and Chinese medicine formulations > 52  Traditional Chinese medicines > 520  Traditional Chinese medicines > 5200  Traditional Chinese medicines
* Classification of Japanese OTC drugs > Agents for nervous and sensory systems > 01 Cold remedy (oral use)
* Classification of Japanese OTC drugs > Kampo preparations > 78 Kampo formulas (210 formulas)
* Risk category of Japanese OTC drugs > Second-class OTC drugs > TCM formulas > Shoseiryuto
* Traditional Chinese Medicine in Japan > Formulas > Diaphoretic formulas > Diaphoretic dformulas pungent in flavor and warm in property
* Traditional Chinese Medicine in Japan > Formulas > Formulas for dampness > Diuretic formulas
* Traditional Chinese Medicine in Japan > Formulas > Formulas for dampness > Cough suppressant and expectorant formulas
* Traditional Chinese Medicine in Japan > Formulas > Other formulas > Formulas for treating rhinitis and sinusitis
* Drugs listed in the Japanese Pharmacopoeia > Crude drugs

## Comment
* Therapeutic category: 5200
* Product: D06987<JP>

## Cross-references
* PubChem: 51091329
